MAPRE1 (Homo sapiens): relations recorded in Comparative Toxicogenomics Database
Gene-to-gene relations here were derived automatically, often by joining two papers through a shared chemical. They need not mean that one gene acts on the other.

MAPRE1 has its expression controlled by NAT10 [PMID 35877022].
MAPRE1 is affected by 2,3,7,8-tetrachlorodibenzodioxine [PMID 21570461, 22574217]; Arsenic Trioxide [PMID 20458559]; Cuprizon [PMID 34122009]; FR900359 [PMID 37730182]; Lactic Acid [PMID 30851411]; Resveratrol [PMID 23557933]; Vincristine [PMID 20417191]; aflatoxin B1 [PMID 27153756]; aristolochic acid A [PMID 33212167]; benzatropine [PMID 34122009]; benzo[a]pyrene [PMID 27901495, 32234424]; bisphenol A [PMID 31601247, 34186270]; cadmium atom [PMID 33040242, 35301059]; caffeine [PMID 35688186]; clozapine [PMID 34122009]; copper(II) sulfate [PMID 19549813]; coumarin [PMID 35688186]; doxorubicin [PMID 29803840]; haloperidol [PMID 34122009]; ivermectin [PMID 32959892]; mitomycin C [PMID 12760830]; nickel atom [PMID 24768652, 25583101]; ochratoxin A [PMID 19287073, 29098329]; paclitaxel [PMID 20417191]; paracetamol [PMID 21420995].
MAPRE1 is affected by phenobarbital [PMID 19159669]; ribonucleotide; rigosertib [PMID 24748653]; sodium arsenite [PMID 12760830, 20883709]; valproic acid [PMID 25979313].